A human signalling or metabolic network element (an asterisk marks a variant)

[Definition]
vCCL2 -| XCR1

[Steps]
(1) vCCL2 (K4) inhibits XCR1.

[Perturbants]
* K21657 (vCCL2)  K4; KSHV macrophage inflammatory protein 2

[Genes]
* XCR1; X-C motif chemokine receptor 1 (GeneID 2829)

Name of this network: KSHV vCCL2 to XCR1 signaling
KEGG network element N01260, Homo sapiens
Type: Pathogen

[Network maps]
* Cytokine-cytokine receptor interaction (viruses) (nt06150)

[Pathways]
* Viral protein interaction with cytokine and cytokine receptor (hsa04061)

[Diseases]
* Kaposi sarcoma (H00041)

[References]
* Pontejo SM and Murphy PM. Chemokines encoded by herpesviruses. J Leukoc Biol 102:1199-1217 (2017) doi:10.1189/jlb.4RU0417-145RR
* de Munnik SM et al. Modulation of cellular signaling by herpesvirus-encoded G protein-coupled receptors. Front Pharmacol 6:40 (2015) doi:10.3389/fphar.2015.00040
